MNXR170329: reaction in the MetaNetX namespace

Reaction: tetradecanoyl-CoA (MNXM1104283) + 2-oxoglutarate (MNXM1368744) + O2 (MNXM735438) = CO2 (MNXM13) + succinate (MNXM25) + 2-hydroxytetradecanoyl-CoA (MNXM745480)
Mass and charge balanced.
Compounds:
- tetradecanoyl-CoA (MNXM1104283; chebi:57385), C35H58N7O17P3S, charge -4, SMILES CCCCCCCCCCCCCC(=O)SCCNC(=O)CCNC(=O)[C@H](O)C(C)(C)COP(=O)([O-])OP(=O)([O-])OC[C@H]1O[C@@H](N2C=NC3=C2N=CN=C3N)[C@H](O)[C@@H]1OP(=O)([O-])[O-]
- 2-oxoglutarate (MNXM1368744; chebi:16810), C5H4O5, charge -2, SMILES O=C([O-])CCC(=O)C(=O)[O-]
- O2 (MNXM735438; chebi:15379), O2, charge 0, SMILES O=O
- CO2 (MNXM13; chebi:16526), CO2, charge 0, SMILES O=C=O
- succinate (MNXM25; chebi:30031), C4H4O4, charge -2, SMILES O=C([O-])CCC(=O)[O-]
- 2-hydroxytetradecanoyl-CoA (MNXM745480; chebi:138300), C35H58N7O18P3S, charge -4, SMILES CCCCCCCCCCCCC(O)C(=O)SCCNC(=O)CCNC(=O)[C@H](O)C(C)(C)COP(=O)([O-])OP(=O)([O-])OC[C@H]1O[C@@H](N2C=NC3=C2N=CN=C3N)[C@H](O)[C@@H]1OP(=O)([O-])[O-]

The same reaction in each source database:
- Rhea 54632: tetradecanoyl-CoA + 2-oxoglutarate + O2 = 2-hydroxytetradecanoyl-CoA + succinate + CO2
